anandamide
Caenorhabditis elegans, Comparative Toxicogenomics Database, MeSH C078814

Interactions in context:
- anandamide binds to and results in increased activity of NPR-19 protein (PMID 28188220)

Effects on cell and tissue processes:
- anandamide results in decreased behavioral response to chemical pain, in Body Regions (PMID 28188220)
- anandamide results in increased negative regulation of feeding behavior, in Stomatognathic System (PMID 28188220)
- NPR-19 gene mutant form inhibits the reaction [anandamide results in increased negative regulation of feeding behavior], in Stomatognathic System (PMID 28188220)
- anandamide results in increased negative regulation of pharyngeal pumping, in Stomatognathic System (PMID 28188220)
- NPR-19 gene mutant form inhibits the reaction [anandamide results in increased negative regulation of pharyngeal pumping], in Stomatognathic System (PMID 28188220)
- [anandamide binds to and results in increased activity of NPR-19 protein] which results in increased positive regulation of G protein-coupled receptor signaling pathway, in Oocytes (PMID 28188220)
